Category: Sodium channel (TC 1.A.1.10)
Organism: Homo sapiens
Source: UniProt family, family

Members (10):
SCN10A, SCN11A, SCN1A, SCN2A, SCN3A, SCN4A, SCN5A, SCN7A, SCN8A, SCN9A